Reconstructed soybean enzyme complex and biosynthetic pathway for the biosynthesis of isoflavonoids, e.g., daidzein and genistein, in yeast
Elucidating the metabolic roles of isoflavone synthase-mediated protein-protein interactions in yeast. Chang Liu, et al. bioRxiv. 2024 Oct 24;NA(NA). PMC11527116, F1

4CL, 4-Coumarate CoA ligase; CHS, chalcone synthase; CHR, chalcone reductase; CHI, chalcone isomerase; IFS, isoflavone synthase; HID, 2-hydroxyisoflavanone dehydratase. In the enzyme complex, GmIFS2 serves as the scaffold enzyme, while GmCHS7, GmCHR5 and GmCHI1B1 interact with GmIFS2. The biosynthetic pathway branches into two competing pathways, i.e., deoxyisoflavonoid pathway (orange) and isoflavonoid pathway (yellow)
